# SAM_alpha regulon

Organism: Rhizobium leguminosarum bv. viciae 3841
Source: RegPrecise 3
Regulator type: RNA regulatory element
Size: 2 genes in 2 operons
Method: comparative genomics reconstruction; positions are relative to the first gene's start codon

Regulated operons:
Operon metY
  Element: AGAATTATCCCGTGG... at -122 (score 80.9)
  metY (RL0554): O-succinylhomoserine sulfhydrylase (EC 2.5.1.48) / O-acetylhomoserine sulfhydrylase (EC 2.5.1.49)
Operon metA
  Element: TTAAGGCCTCCGTGG... at -126 (score 78.6)
  metA (RL4606): Homoserine O-succinyltransferase (EC 2.3.1.46)

Biological process: Methionine biosynthesis
Effector: S-adenosylmethionine
Regulator family: RF00521
Regulog: SAM_alpha - Rhizobiales
